Signaling events regulated by Ret tyrosine kinase
Signed pathway graph from NCI-PID. Organism: Homo sapiens.
Genes (32): CREB1, DOK1, DOK4, DOK5, DOK6, FRS2, GAB1, GDNF, GRB10, GRB2, GRB7, HRAS, IRS1, IRS2, JUN, MAPK8, NCK1, PAK1, PDLIM7, PRKACA, PRKCA, PTK2, PTPN11, RAC1, RAP1A, RASA1, RET, RHOA, SHANK3, SHC1, SOS1, SRC

ERK1-2 activates or gives rise to (+) ERK1-2-active
HRAS/GDP activates or gives rise to (+) HRAS/GTP
IRS2 activates or gives rise to (+) PI3K
PRKACA activates or gives rise to (+) RET51/GFRalpha1/GDNF
RAC1/GDP activates or gives rise to (+) PAK1
RAP1A/GDP activates or gives rise to (+) RAP1A/GTP
RET51/GFRalpha1/GDNF is a complex of GFRalpha1/GDNF, RET
RET51/GFRalpha1/GDNF activates or gives rise to (+) Crk/p130 Cas/Paxillin; FAK; RET51/GFRalpha1/GDNF; PI3K
RET51/GFRalpha1/GDNF/DOK1 is a complex of DOK1, RET51/GFRalpha1/GDNF
RET51/GFRalpha1/GDNF/DOK1 activates or gives rise to (+) HRAS/GTP
RET51/GFRalpha1/GDNF/DOK/RasGAP/NCK is a complex of NCK1, RASA1, RET51/GFRalpha1/GDNF/DOK1
RET51/GFRalpha1/GDNF/DOK/RasGAP/NCK activates or gives rise to (+) MAPK8
RET51/GFRalpha1/GDNF/DOK/RasGAP/NCK inhibits (-) HRAS/GTP
MAPK8 activates or gives rise to (+) JUN
JUN promotes (+) JNK cascade (process)
HRAS/GTP promotes (+) MAPKKK cascade (process)
RET51/GFRalpha1/GDNF/Dok4 is a complex of DOK4, RET51/GFRalpha1/GDNF
RET51/GFRalpha1/GDNF/Dok4 activates or gives rise to (+) RAP1A/GTP
RAP1A/GTP activates or gives rise to (+) ERK1-2-active
ERK1-2-active promotes (+) neurite development (process)
RET51/GFRalpha1/GDNF/FRS2 is a complex of FRS2, RET51/GFRalpha1/GDNF
RET51/GFRalpha1/GDNF/FRS2/SHP2/Grb2 is a complex of GRB2, SHP2, RET51/GFRalpha1/GDNF/FRS2
RET51/GFRalpha1/GDNF/FRS2/SHP2/Grb2 promotes (+) activation of MAPKK activity (process)
RET51/GFRalpha1/GDNF/Grb7 is a complex of GRB7, GRB10, RET51/GFRalpha1/GDNF
RET51/GFRalpha1/GDNF/GRB10 is a complex of GRB7, GRB10, RET51/GFRalpha1/GDNF
RET51/GFRalpha1/GDNF/PKC alpha is a complex of PRKCA, RET51/GFRalpha1/GDNF
RET51/GFRalpha1/GDNF/SHC is a complex of IRS1, SHC1, RET51/GFRalpha1/GDNF
RET51/GFRalpha1/GDNF/SHC/GAB1/Grb2 is a complex of GRB2, GAB1, RET51/GFRalpha1/GDNF/SHC
RET51/GFRalpha1/GDNF/SHC/GAB1/Grb2 activates or gives rise to (+) PI3K
RET51/GFRalpha1/GDNF/SHC/Grb2/SOS1 is a complex of SOS1, GRB2, RET51/GFRalpha1/GDNF/SHC
RET51/GFRalpha1/GDNF/SHC/Grb2/SOS1 activates or gives rise to (+) CREB1
RET51/GFRalpha1/GDNF/IRS1 is a complex of IRS1, SHC1, RET51/GFRalpha1/GDNF
RET51/GFRalpha1/GDNF/IRS1 activates or gives rise to (+) PI3K
RET51/GFRalpha1/GDNF/Dok5 is a complex of DOK5, RET51/GFRalpha1/GDNF
RET9/GFRalpha1/GDNF is a complex of GFRalpha1/GDNF, RET9
RET9/GFRalpha1/GDNF activates or gives rise to (+) RET9/GFRalpha1/GDNF
RET9/GFRalpha1/GDNF/Enigma is a complex of PDLIM7, RET9/GFRalpha1/GDNF
RET9/GFRalpha1/GDNF/FRS2 is a complex of FRS2, RET9/GFRalpha1/GDNF
RET9/GFRalpha1/GDNF/FRS2/SHP2/Grb2 is a complex of GRB2, SHP2, RET9/GFRalpha1/GDNF/FRS2
RET9/GFRalpha1/GDNF/FRS2/SHP2/Grb2 promotes (+) activation of MAPKK activity (process)
RET9/GFRalpha1/GDNF/SHC is a complex of IRS1, SHC1, RET9/GFRalpha1/GDNF
RET9/GFRalpha1/GDNF/SHC/GAB1/Grb2 is a complex of GRB2, GAB1, RET9/GFRalpha1/GDNF/SHC
RET9/GFRalpha1/GDNF/SHC/GAB1/Grb2 activates or gives rise to (+) PI3K
RET9/GFRalpha1/GDNF/SHC/Grb2/SOS1 is a complex of SOS1, GRB2, RET9/GFRalpha1/GDNF/SHC
RET9/GFRalpha1/GDNF/SHC/Grb2/SOS1 activates or gives rise to (+) CREB1
RET9/GFRalpha1/GDNF/IRS1 is a complex of IRS1, SHC1, RET9/GFRalpha1/GDNF
RET9/GFRalpha1/GDNF/IRS1 activates or gives rise to (+) PI3K
RHOA activates or gives rise to (+) FAK
RET9/GFRalpha1/GDNF/Shank3 is a complex of SHANK3, RET9/GFRalpha1/GDNF
RET9/GFRalpha1/GDNF/Shank3 promotes (+) tube development (process)
RET9/GFRalpha1/GDNF/Shank3/Grb2 is a complex of GRB2, RET9/GFRalpha1/GDNF/Shank3
RET9/GFRalpha1/GDNF/Shank3/Grb2 activates or gives rise to (+) PI3K
RET9/GFRalpha1/GDNF/Shank3/Grb2 promotes (+) tube development (process); MAPKKK cascade (process)
PI3K activates or gives rise to (+) Crk/p130 Cas/Paxillin; PAK1
PAK1 promotes (+) lamellipodium assembly (process)
Crk/p130 Cas/Paxillin activates or gives rise to (+) Crk/p130 Cas/Paxillin
RET51/GFRalpha1/GDNF/Dok6 is a complex of SRC, DOK6, RET51/GFRalpha1/GDNF
RET51/GFRalpha1/GDNF/Dok6 promotes (+) neurite development (process)